Organism: Rhodococcus opacus (strain B4)

Member: GTP 3',8-cyclase, gene moaA (ROP_64830), UniProt C1B1N5, EC 4.1.99.22
  GTP + AH2 + S-adenosyl-L-methionine = (8S)-3',8-cyclo-7,8-dihydroguanosine 5'-triphosphate + 5'-deoxyadenosine + L-methionine + A + H(+) [RHEA:49576]
  Cofactors: [4Fe-4S] cluster
  Function: Catalyzes the cyclization of GTP to (8S)-3',8-cyclo-7,8-dihydroguanosine 5'-triphosphate.
  Evidence for the pathway: by sequence model

Pathway: molybdopterin biosynthesis (cofactor biosynthesis) in Rhodococcus opacus (strain B4).
